H2-Ob (MGI:MGI:95925)
GO-CAM causal activity model. Organism: Mus musculus.

Other statements:
- H2-Ob (located in intracellular anatomical structure) [direct assay: PMID 9492004]
- H2-Ob (located in lysosome) [sequence orthology: GO_REF:0000008]